rho2
Schizosaccharomyces pombe, Gene Ontology annotations (PomBase)

Regulator gene: SPAC16.01, Rho family GTPase Rho2

Activated targets (1):
- pck2 (SPBC12D12.04c), protein kinase C Pck2: target of protein serine/threonine kinase activator activity, experiment, during or as part of positive regulation of cell integrity MAPK cascade, PMID 24498240
